# The PTS Galactitol (Gat) Family (TC 4.A.5)

Transporter Classification Database family. Class 4: Group Translocators; subclass 4.A: Phosphotransfer-driven Group Translocators. Superfamily: PTS-AG Superfamily.

The only well-characterized member of the Gat famly is the galactitol permease of E. coli (Noblemann and Lengeler, 1995). However, a homologous IIC protein (38% identity) from Listeria monocytogenes has been shown to be required for D-arabitol fermentation (Saklani-Jusforgues et al., 2001). It functions together with IIAGat and IIBGat homologues. IICGat is distantly related to IICSgc of E. coli (Reizer et al., 1996); IIAGat is distantly related to IIASga and IIASgc of E. coli as well as IIAMtl and IIAFru. IIBGat is distantly related to IIBSga and IIBSgc of E. coli. Domains in the LicR/CelR family of transcriptional activators show C-terminal domains exhibiting weak sequence similiarity to IIBGat and IIAGat (Tchieu et al., 2001). The biochemistry of this family is poorly defined. Howeever, the 3-d structure of GatB has been solved. GatB consists of a central four-stranded parallel beta-sheet flanked by alpha-helices on both sides. The active site cysteine of GatB is located at the beginning of an unstructured loop between beta1 and alpha1 that folds into a P-loop-like structure. This structural arrangement shows similarities with other IIB subunits as noted above, but also with mammalian low molecular weight protein tyrosine phosphatases (LMW PTPase) and arsenate reductase (ArsC) (Volpon et al. 2006).The Gat Family is related to the L-Asc Family (TC# 4.A.7) (Hvorup et al. 2003; Saier et al. 2005).